Acrolein (part 1 of 29)
Homo sapiens, Comparative Toxicogenomics Database, MeSH D000171

Acrolein results in increased expression of protein:
- HMGB1, IL18, IL6, MYD88, PYCARD, TLR4, TNF (PMID 36055550)
- BAX, CDKN1A, CHEK1, CHEK2, H2AX, TP53 (PMID 34958888)
- EGR1, GADD45B, HMOX1, NQO1, NR4A1 (PMID 20015449)
- ATG12, ATG16L1, ATG5, ATG7 (PMID 30205151)
- CASP1, IL1B, NLRP3 (PMID 34238121)
- EDN1, KCNA5, VEGFA (PMID 22928487)
- BIRC2, BIRC3 (PMID 19596284)
- HERPUD1, HSPA5 (PMID 18951912)
- CLDN1 (PMID 38142011)
- CTNNB1 (PMID 20525806)
- CTSB (PMID 29902662)
- MMP9 (PMID 15531749)
- MUC5AC (PMID 20359552)
- NFE2L2 (PMID 28109747)
- NFKBIA (PMID 15650393)
- PTGS2 (PMID 17363696)
- SOD2 (PMID 24008411)

Acrolein results in increased expression of mRNA:
- AMPD3, FTH1, FTL, GCLM, MYC, SEL1L3, SLC7A11, SQSTM1, TRIM16L (PMID 24211530)
- EGR1, GADD45B, NR4A1 (PMID 20015449)
- BAD, BAX (PMID 33421550)
- CXCL8, TNF (PMID 18951912)
- GCLC, NQO1 (PMID 12084617)
- IL1B, IL6 (PMID 36055550)
- MMP9, MUC5AC (PMID 15531749)
- ATF3 (PMID 32530271)
- CLDN1 (PMID 38142011)
- CLDN5 (PMID 20525806)
- DDIT3 (PMID 21703327)
- FASLG (PMID 27238871)
- HMOX1 (PMID 18048804)
- KCNA5 (PMID 22928487)
- MMP1 (PMID 21742783)
- MMP14 (PMID 19661247)
- NFE2L2 (PMID 26862668)
- PTGS2 (PMID 17363696)
- TXNRD1 (PMID 15652504)
- WEE1 (PMID 26719373)

Acrolein results in increased phosphorylation of protein:
- EGFR, JUN, MAPK1, MAPK14, MAPK3, MAPK8 (PMID 11329622)
- ATM, ATR (PMID 34958888)
- BAD (PMID 19596284)
- CREB1 (PMID 16337876)
- EIF2S1 (PMID 18951912)
- FOXO1 (PMID 20525806)
- KRT8 (PMID 24594012)
- MAPT (PMID 12605413)
- RELA (PMID 36055550)

Acrolein results in decreased expression of mRNA:
- ANAPC2, CASP3, TFDP1 (PMID 26719373)
- NFE2L1, TFAM (PMID 20938484)
- SYNE2, TNNT2 (PMID 24211530)
- CLDN5 (PMID 20525806)
- CXCL8 (PMID 15650393)
- DEFB4A (PMID 18201443)
- GPX4 (PMID 33421550)
- PTGIS (PMID 17255567)
- TIMP3 (PMID 15531749)

Acrolein results in decreased expression of:
- MIR188, MIR198, MIR296, MIR370, MIR373, MIR452, MIR601, MIR622, MIR623, MIR638, MIR663A, MIR671, MIR765 (PMID 24812010)

Acrolein results in decreased expression of protein:
- CDC34, ITGB3, KRAS (PMID 24812010)
- BCL2, CCNB1 (PMID 34958888)
- CXCL8 (PMID 15650393)
- DEFB4A (PMID 18201443)
- NFE2L1 (PMID 20938484)
- NFE2L2 (PMID 17197552)
- PTGIS (PMID 17255567)
- SQSTM1 (PMID 29902662)
- VWF (PMID 31634544)

Acrolein results in increased secretion of protein:
- CSF2, IFNG, IL1B, IL6, MMP12, MMP7, TNF (PMID 30204913)
- MMP2, MMP9 (PMID 15531749)
- CXCL8 (PMID 11504702)
- MMP1 (PMID 21742783)

Acrolein results in increased activity of protein:
- CASP6, CASP7, CASP9 (PMID 19596284)
- CASP3 (PMID 16267686)
- EGFR (PMID 11329622)
- HSF1 (PMID 34170685)
- MMP14 (PMID 19661247)
- MMP9 (PMID 15531749)
- NFE2L2 (PMID 12084617)
- TRPA1 (PMID 21591660)

Acrolein results in increased expression of:
- MIR191, MIR218-1, MIR223, MIR224, MIR301A, MIR629, MIR636, MIR98, MIRLET7D, MIRLET7E (PMID 24812010)

Acrolein affects the metabolism of protein:
- AKR1B10 (PMID 17597105)
- APOA1 (PMID 16037261)
- IKBKB (PMID 15650393)
- JUN (PMID 11849044)
- NCF1 (PMID 11246141)
- SNCA (PMID 17690948)
- TP53 (PMID 12807757)
- TXN (PMID 17982132)

Acrolein results in decreased activity of protein:
- TXN, TXNRD1 (PMID 15388247)
- APOE (PMID 17580963)
- CASP3 (PMID 11504702)
- JUN (PMID 11849044)
- NFKB1 (PMID 15650393)
- PTPN1 (PMID 17655273)
- TP53 (PMID 12807757)

Acrolein results in decreased secretion of protein:
- CSF2, IFNG, IL10, IL2, TNF (PMID 17491020)
- CXCL8 (PMID 28947239)

Acrolein binds to protein:
- APP (PMID 16081039)
- HDAC2 (PMID 26481333)
- JUN (PMID 11849044)
- MMP14 (PMID 19661247)
- SNCA (PMID 17690948)

Acrolein results in increased cleavage of protein:
- CASP3, CASP8 (PMID 27238871)
- CASP9 (PMID 29902662)
- MMP9 (PMID 18006877)
- PARP1 (PMID 19596284)

Acrolein affects the expression of mRNA:
- EMD, ESR1, GAL3ST1, NPR3 (PMID 19527780)
- HMOX1 (PMID 28947239)

Acrolein affects the localization of protein:
- AIFM1, BAX, CYCS (PMID 19596284)
- NFE2L2 (PMID 12084617)

Acrolein results in increased metabolism of protein:
- KRT18, KRT7, KRT8, VIM (PMID 20015449)

Acrolein affects the secretion of protein:
- MMP10, MMP13, MUC5AC (PMID 30204913)
- MMP9 (PMID 28947239)

Acrolein results in increased oxidation of protein:
- PRDX1, PRDX3 (PMID 19135121)
- TXN, TXN2 (PMID 18023956)

Acrolein affects the alkylation of protein:
- CASP3, CASP8 (PMID 17222828)

Acrolein affects the folding of protein:
- APOE (PMID 17580963)

Acrolein affects the activity of protein:
- CASP8 (PMID 17222828)

Acrolein affects the cleavage of protein:
- CASP8 (PMID 17222828)

Acrolein results in increased lipidation of protein:
- MAP1LC3B (PMID 34238121)

Acrolein results in decreased expression of protein modified form:
- RPS6KB1 (PMID 21742783)

Acrolein binds to gene:
- TP53 (PMID 17030796)

Acrolein results in increased mutagenesis of gene:
- TP53 (PMID 17030796)

Acrolein affects the splicing of mRNA:
- XBP1 (PMID 18951912)

Interactions in context:
- [Acrolein co-treated with methacrylaldehyde co-treated with alpha-pinene co-treated with Ozone] results in increased oxidation of AAAS mRNA (PMID 32699268)
- [Air Pollutants results in increased abundance of [Acrolein co-treated with methacrylaldehyde co-treated with alpha-pinene co-treated with Ozone]] which results in increased oxidation of AAAS mRNA (PMID 32699268)
- [Acrolein co-treated with methacrylaldehyde co-treated with alpha-pinene co-treated with Ozone] affects the expression of AASDH mRNA (PMID 32699268)
- [Acrolein co-treated with methacrylaldehyde co-treated with Ozone] affects the expression of AASDH mRNA (PMID 32845096)
- [Air Pollutants results in increased abundance of [Acrolein co-treated with methacrylaldehyde co-treated with alpha-pinene co-treated with Ozone]] which affects the expression of AASDH mRNA (PMID 32699268)
- [Acrolein co-treated with methacrylaldehyde co-treated with alpha-pinene co-treated with Ozone] results in increased oxidation of ABCA5 mRNA (PMID 32699268)
- [Air Pollutants results in increased abundance of [Acrolein co-treated with methacrylaldehyde co-treated with alpha-pinene co-treated with Ozone]] which results in increased oxidation of ABCA5 mRNA (PMID 32699268)
- [Acrolein co-treated with methacrylaldehyde co-treated with Ozone] results in increased expression of ABCC1 mRNA (PMID 32845096)
- [Acrolein co-treated with methacrylaldehyde co-treated with alpha-pinene co-treated with Ozone] results in increased expression of and results in increased oxidation of ABCC3 mRNA (PMID 32699268)
- [Acrolein co-treated with methacrylaldehyde co-treated with Ozone] results in increased expression of ABCC3 mRNA (PMID 32845096)
- [Air Pollutants results in increased abundance of [Acrolein co-treated with methacrylaldehyde co-treated with alpha-pinene co-treated with Ozone]] which results in increased expression of and results in increased oxidation of ABCC3 mRNA (PMID 32699268)
- [Acrolein co-treated with methacrylaldehyde co-treated with alpha-pinene co-treated with Ozone] affects the expression of ABCC4 mRNA (PMID 32699268)
- [Air Pollutants results in increased abundance of [Acrolein co-treated with methacrylaldehyde co-treated with alpha-pinene co-treated with Ozone]] which affects the expression of ABCC4 mRNA (PMID 32699268)
- [Acrolein co-treated with methacrylaldehyde co-treated with alpha-pinene co-treated with Ozone] results in increased oxidation of ABCE1 mRNA (PMID 32699268)
- [Air Pollutants results in increased abundance of [Acrolein co-treated with methacrylaldehyde co-treated with alpha-pinene co-treated with Ozone]] which results in increased oxidation of ABCE1 mRNA (PMID 32699268)
- [Acrolein co-treated with methacrylaldehyde co-treated with alpha-pinene co-treated with Ozone] results in increased oxidation of ABHD12 mRNA (PMID 32699268)
- [Air Pollutants results in increased abundance of [Acrolein co-treated with methacrylaldehyde co-treated with alpha-pinene co-treated with Ozone]] which results in increased oxidation of ABHD12 mRNA (PMID 32699268)
- [Acrolein co-treated with methacrylaldehyde co-treated with alpha-pinene co-treated with Ozone] results in increased oxidation of ABHD16A mRNA (PMID 32699268)
- [Air Pollutants results in increased abundance of [Acrolein co-treated with methacrylaldehyde co-treated with alpha-pinene co-treated with Ozone]] which results in increased oxidation of ABHD16A mRNA (PMID 32699268)
- [Acrolein co-treated with methacrylaldehyde co-treated with alpha-pinene co-treated with Ozone] results in increased oxidation of ABI1 mRNA (PMID 32699268)
- [Air Pollutants results in increased abundance of [Acrolein co-treated with methacrylaldehyde co-treated with alpha-pinene co-treated with Ozone]] which results in increased oxidation of ABI1 mRNA (PMID 32699268)
- [Acrolein co-treated with methacrylaldehyde co-treated with alpha-pinene co-treated with Ozone] results in decreased expression of ABL2 mRNA (PMID 32699268)
- [Air Pollutants results in increased abundance of [Acrolein co-treated with methacrylaldehyde co-treated with alpha-pinene co-treated with Ozone]] which results in decreased expression of ABL2 mRNA (PMID 32699268)
- [Acrolein co-treated with methacrylaldehyde co-treated with alpha-pinene co-treated with Ozone] results in decreased expression of and results in increased oxidation of ABLIM1 mRNA (PMID 32699268)
- [Air Pollutants results in increased abundance of [Acrolein co-treated with methacrylaldehyde co-treated with alpha-pinene co-treated with Ozone]] which results in decreased expression of and results in increased oxidation of ABLIM1 mRNA (PMID 32699268)
- [Acrolein co-treated with methacrylaldehyde co-treated with alpha-pinene co-treated with Ozone] results in decreased expression of and results in increased oxidation of ACACA mRNA (PMID 32699268)
- [Air Pollutants results in increased abundance of [Acrolein co-treated with methacrylaldehyde co-treated with alpha-pinene co-treated with Ozone]] which results in decreased expression of and results in increased oxidation of ACACA mRNA (PMID 32699268)
- [Acrolein co-treated with methacrylaldehyde co-treated with alpha-pinene co-treated with Ozone] results in increased expression of and results in increased oxidation of ACAD11 mRNA (PMID 32699268)
- [Air Pollutants results in increased abundance of [Acrolein co-treated with methacrylaldehyde co-treated with alpha-pinene co-treated with Ozone]] which results in increased expression of and results in increased oxidation of ACAD11 mRNA (PMID 32699268)
- [Acrolein co-treated with methacrylaldehyde co-treated with alpha-pinene co-treated with Ozone] results in increased expression of ACKR1 mRNA (PMID 32699268)
- [Acrolein co-treated with methacrylaldehyde co-treated with Ozone] results in increased expression of ACKR1 mRNA (PMID 32845096)
- [Air Pollutants results in increased abundance of [Acrolein co-treated with methacrylaldehyde co-treated with alpha-pinene co-treated with Ozone]] which results in increased expression of ACKR1 mRNA (PMID 32699268)
- [Acrolein co-treated with methacrylaldehyde co-treated with Ozone] results in increased oxidation of ACLY mRNA (PMID 32845096)
- [Acrolein co-treated with methacrylaldehyde co-treated with alpha-pinene co-treated with Ozone] results in increased expression of ACO1 mRNA (PMID 32699268)
- [Air Pollutants results in increased abundance of [Acrolein co-treated with methacrylaldehyde co-treated with alpha-pinene co-treated with Ozone]] which results in increased expression of ACO1 mRNA (PMID 32699268)
- [Acrolein co-treated with methacrylaldehyde co-treated with Ozone] results in increased oxidation of ACSL1 mRNA (PMID 32845096)
- [Acrolein co-treated with methacrylaldehyde co-treated with alpha-pinene co-treated with Ozone] results in decreased expression of ACSL3 mRNA (PMID 32699268)
- [Air Pollutants results in increased abundance of [Acrolein co-treated with methacrylaldehyde co-treated with alpha-pinene co-treated with Ozone]] which results in decreased expression of ACSL3 mRNA (PMID 32699268)
- [Acrolein co-treated with methacrylaldehyde co-treated with alpha-pinene co-treated with Ozone] results in decreased expression of and results in increased oxidation of ACSS2 mRNA (PMID 32699268)
- [Air Pollutants results in increased abundance of [Acrolein co-treated with methacrylaldehyde co-treated with alpha-pinene co-treated with Ozone]] which results in decreased expression of and results in increased oxidation of ACSS2 mRNA (PMID 32699268)
- [Acrolein co-treated with methacrylaldehyde co-treated with alpha-pinene co-treated with Ozone] results in increased expression of and results in increased oxidation of ACTB mRNA (PMID 32699268)
- [Acrolein co-treated with methacrylaldehyde co-treated with Ozone] results in increased oxidation of ACTB mRNA (PMID 32845096)
- [Air Pollutants results in increased abundance of [Acrolein co-treated with methacrylaldehyde co-treated with alpha-pinene co-treated with Ozone]] which results in increased expression of and results in increased oxidation of ACTB mRNA (PMID 32699268)
- [Acrolein co-treated with methacrylaldehyde co-treated with alpha-pinene co-treated with Ozone] results in decreased expression of ACTG1 mRNA (PMID 32699268)
- [Air Pollutants results in increased abundance of [Acrolein co-treated with methacrylaldehyde co-treated with alpha-pinene co-treated with Ozone]] which results in decreased expression of ACTG1 mRNA (PMID 32699268)
- [Acrolein co-treated with methacrylaldehyde co-treated with alpha-pinene co-treated with Ozone] results in decreased expression of ACTN1 mRNA (PMID 32699268)
- [Air Pollutants results in increased abundance of [Acrolein co-treated with methacrylaldehyde co-treated with alpha-pinene co-treated with Ozone]] which results in decreased expression of ACTN1 mRNA (PMID 32699268)
- [Acrolein co-treated with methacrylaldehyde co-treated with alpha-pinene co-treated with Ozone] results in increased oxidation of ACTR3 mRNA (PMID 32699268)
- [Air Pollutants results in increased abundance of [Acrolein co-treated with methacrylaldehyde co-treated with alpha-pinene co-treated with Ozone]] which results in increased oxidation of ACTR3 mRNA (PMID 32699268)
- [Acrolein co-treated with methacrylaldehyde co-treated with alpha-pinene co-treated with Ozone] results in increased oxidation of ACTR8 mRNA (PMID 32699268)
- [Air Pollutants results in increased abundance of [Acrolein co-treated with methacrylaldehyde co-treated with alpha-pinene co-treated with Ozone]] which results in increased oxidation of ACTR8 mRNA (PMID 32699268)
- [Acrolein co-treated with methacrylaldehyde co-treated with alpha-pinene co-treated with Ozone] results in increased oxidation of ADAM15 mRNA (PMID 32699268)
- [Air Pollutants results in increased abundance of [Acrolein co-treated with methacrylaldehyde co-treated with alpha-pinene co-treated with Ozone]] which results in increased oxidation of ADAM15 mRNA (PMID 32699268)
- [Acrolein co-treated with methacrylaldehyde co-treated with alpha-pinene co-treated with Ozone] results in increased oxidation of ADAM17 mRNA (PMID 32699268)
- ADAM17 protein promotes the reaction [Acrolein results in increased expression of MUC5AC mRNA] (PMID 15531749)
- [Air Pollutants results in increased abundance of [Acrolein co-treated with methacrylaldehyde co-treated with alpha-pinene co-treated with Ozone]] which results in increased oxidation of ADAM17 mRNA (PMID 32699268)
- [Acrolein co-treated with methacrylaldehyde co-treated with alpha-pinene co-treated with Ozone] results in increased expression of and results in increased oxidation of ADAR mRNA (PMID 32699268)
- [Air Pollutants results in increased abundance of [Acrolein co-treated with methacrylaldehyde co-treated with alpha-pinene co-treated with Ozone]] which results in increased expression of and results in increased oxidation of ADAR mRNA (PMID 32699268)
- [Acrolein co-treated with methacrylaldehyde co-treated with alpha-pinene co-treated with Ozone] results in increased oxidation of ADCY3 mRNA (PMID 32699268)
- [Air Pollutants results in increased abundance of [Acrolein co-treated with methacrylaldehyde co-treated with alpha-pinene co-treated with Ozone]] which results in increased oxidation of ADCY3 mRNA (PMID 32699268)
- [Acrolein co-treated with methacrylaldehyde co-treated with alpha-pinene co-treated with Ozone] results in decreased expression of ADCY7 mRNA (PMID 32699268)
- [Air Pollutants results in increased abundance of [Acrolein co-treated with methacrylaldehyde co-treated with alpha-pinene co-treated with Ozone]] which results in decreased expression of ADCY7 mRNA (PMID 32699268)
- [Acrolein co-treated with methacrylaldehyde co-treated with alpha-pinene co-treated with Ozone] results in decreased expression of and results in increased oxidation of ADD1 mRNA (PMID 32699268)
- [Acrolein co-treated with methacrylaldehyde co-treated with Ozone] results in increased oxidation of ADD1 mRNA (PMID 32845096)
- [Air Pollutants results in increased abundance of [Acrolein co-treated with methacrylaldehyde co-treated with alpha-pinene co-treated with Ozone]] which results in decreased expression of and results in increased oxidation of ADD1 mRNA (PMID 32699268)
- [Acrolein co-treated with methacrylaldehyde co-treated with alpha-pinene co-treated with Ozone] results in decreased expression of and results in increased oxidation of ADGRG1 mRNA (PMID 32699268)
- [Air Pollutants results in increased abundance of [Acrolein co-treated with methacrylaldehyde co-treated with alpha-pinene co-treated with Ozone]] which results in decreased expression of and results in increased oxidation of ADGRG1 mRNA (PMID 32699268)
- [Acrolein co-treated with methacrylaldehyde co-treated with alpha-pinene co-treated with Ozone] results in decreased expression of ADM mRNA (PMID 32699268)
- [Air Pollutants results in increased abundance of [Acrolein co-treated with methacrylaldehyde co-treated with alpha-pinene co-treated with Ozone]] which results in decreased expression of ADM mRNA (PMID 32699268)
- [Acrolein co-treated with methacrylaldehyde co-treated with alpha-pinene co-treated with Ozone] results in increased oxidation of ADNP mRNA (PMID 32699268)
- [Air Pollutants results in increased abundance of [Acrolein co-treated with methacrylaldehyde co-treated with alpha-pinene co-treated with Ozone]] which results in increased oxidation of ADNP mRNA (PMID 32699268)
- [Acrolein co-treated with methacrylaldehyde co-treated with alpha-pinene co-treated with Ozone] results in increased oxidation of ADPGK mRNA (PMID 32699268)
- [Air Pollutants results in increased abundance of [Acrolein co-treated with methacrylaldehyde co-treated with alpha-pinene co-treated with Ozone]] which results in increased oxidation of ADPGK mRNA (PMID 32699268)
- [Acrolein co-treated with methacrylaldehyde co-treated with alpha-pinene co-treated with Ozone] results in increased oxidation of AEN mRNA (PMID 32699268)
- [Air Pollutants results in increased abundance of [Acrolein co-treated with methacrylaldehyde co-treated with alpha-pinene co-treated with Ozone]] which results in increased oxidation of AEN mRNA (PMID 32699268)
- [Acrolein co-treated with methacrylaldehyde co-treated with alpha-pinene co-treated with Ozone] results in increased oxidation of AFDN mRNA (PMID 32699268)
- [Air Pollutants results in increased abundance of [Acrolein co-treated with methacrylaldehyde co-treated with alpha-pinene co-treated with Ozone]] which results in increased oxidation of AFDN mRNA (PMID 32699268)
- [Acrolein co-treated with methacrylaldehyde co-treated with alpha-pinene co-treated with Ozone] results in increased oxidation of AFF1 mRNA (PMID 32699268)
- [Acrolein co-treated with methacrylaldehyde co-treated with Ozone] results in increased oxidation of AFF1 mRNA (PMID 32845096)
- [Air Pollutants results in increased abundance of [Acrolein co-treated with methacrylaldehyde co-treated with alpha-pinene co-treated with Ozone]] which results in increased oxidation of AFF1 mRNA (PMID 32699268)
- [Acrolein co-treated with methacrylaldehyde co-treated with alpha-pinene co-treated with Ozone] results in increased oxidation of AFF4 mRNA (PMID 32699268)
- [Acrolein co-treated with methacrylaldehyde co-treated with Ozone] results in increased oxidation of AFF4 mRNA (PMID 32845096)
- [Air Pollutants results in increased abundance of [Acrolein co-treated with methacrylaldehyde co-treated with alpha-pinene co-treated with Ozone]] which results in increased oxidation of AFF4 mRNA (PMID 32699268)
- [Acrolein co-treated with methacrylaldehyde co-treated with alpha-pinene co-treated with Ozone] results in increased oxidation of AGBL5 mRNA (PMID 32699268)
- [Air Pollutants results in increased abundance of [Acrolein co-treated with methacrylaldehyde co-treated with alpha-pinene co-treated with Ozone]] which results in increased oxidation of AGBL5 mRNA (PMID 32699268)
- [Acrolein co-treated with methacrylaldehyde co-treated with alpha-pinene co-treated with Ozone] results in decreased expression of AGL mRNA (PMID 32699268)
- [Air Pollutants results in increased abundance of [Acrolein co-treated with methacrylaldehyde co-treated with alpha-pinene co-treated with Ozone]] which results in decreased expression of AGL mRNA (PMID 32699268)
- [Acrolein co-treated with methacrylaldehyde co-treated with alpha-pinene co-treated with Ozone] results in decreased expression of AGO2 mRNA (PMID 32699268)
- [Air Pollutants results in increased abundance of [Acrolein co-treated with methacrylaldehyde co-treated with alpha-pinene co-treated with Ozone]] which results in decreased expression of AGO2 mRNA (PMID 32699268)
- [Acrolein co-treated with methacrylaldehyde co-treated with alpha-pinene co-treated with Ozone] results in decreased expression of AGPAT3 mRNA (PMID 32699268)
- [Air Pollutants results in increased abundance of [Acrolein co-treated with methacrylaldehyde co-treated with alpha-pinene co-treated with Ozone]] which results in decreased expression of AGPAT3 mRNA (PMID 32699268)
- [Acrolein co-treated with methacrylaldehyde co-treated with alpha-pinene co-treated with Ozone] results in increased oxidation of AGRN mRNA (PMID 32699268)
- [Air Pollutants results in increased abundance of [Acrolein co-treated with methacrylaldehyde co-treated with alpha-pinene co-treated with Ozone]] which results in increased oxidation of AGRN mRNA (PMID 32699268)
- [Acrolein co-treated with methacrylaldehyde co-treated with alpha-pinene co-treated with Ozone] results in decreased expression of AHCTF1 mRNA (PMID 32699268)
- [Air Pollutants results in increased abundance of [Acrolein co-treated with methacrylaldehyde co-treated with alpha-pinene co-treated with Ozone]] which results in decreased expression of AHCTF1 mRNA (PMID 32699268)
- [Acrolein co-treated with methacrylaldehyde co-treated with alpha-pinene co-treated with Ozone] results in decreased expression of AHNAK mRNA (PMID 32699268)
- [Air Pollutants results in increased abundance of [Acrolein co-treated with methacrylaldehyde co-treated with alpha-pinene co-treated with Ozone]] which results in decreased expression of AHNAK mRNA (PMID 32699268)
- [Acrolein co-treated with methacrylaldehyde co-treated with alpha-pinene co-treated with Ozone] results in decreased expression of AHNAK2 mRNA (PMID 32699268)
- [Air Pollutants results in increased abundance of [Acrolein co-treated with methacrylaldehyde co-treated with alpha-pinene co-treated with Ozone]] which results in decreased expression of AHNAK2 mRNA (PMID 32699268)
- [Acrolein co-treated with methacrylaldehyde co-treated with alpha-pinene co-treated with Ozone] results in increased oxidation of AIFM1 mRNA (PMID 32699268)
- [Air Pollutants results in increased abundance of [Acrolein co-treated with methacrylaldehyde co-treated with alpha-pinene co-treated with Ozone]] which results in increased oxidation of AIFM1 mRNA (PMID 32699268)
- [Acrolein co-treated with methacrylaldehyde co-treated with alpha-pinene co-treated with Ozone] results in decreased expression of and results in increased oxidation of AIRIM mRNA (PMID 32699268)
- [Air Pollutants results in increased abundance of [Acrolein co-treated with methacrylaldehyde co-treated with alpha-pinene co-treated with Ozone]] which results in decreased expression of and results in increased oxidation of AIRIM mRNA (PMID 32699268)
- [Acrolein co-treated with methacrylaldehyde co-treated with alpha-pinene co-treated with Ozone] results in increased oxidation of AK3 mRNA (PMID 32699268)
- [Air Pollutants results in increased abundance of [Acrolein co-treated with methacrylaldehyde co-treated with alpha-pinene co-treated with Ozone]] which results in increased oxidation of AK3 mRNA (PMID 32699268)
- [Acrolein co-treated with methacrylaldehyde co-treated with alpha-pinene co-treated with Ozone] results in increased oxidation of AKAP1 mRNA (PMID 32699268)
- [Air Pollutants results in increased abundance of [Acrolein co-treated with methacrylaldehyde co-treated with alpha-pinene co-treated with Ozone]] which results in increased oxidation of AKAP1 mRNA (PMID 32699268)
- [Acrolein co-treated with methacrylaldehyde co-treated with alpha-pinene co-treated with Ozone] results in increased oxidation of AKAP13 mRNA (PMID 32699268)
- [Air Pollutants results in increased abundance of [Acrolein co-treated with methacrylaldehyde co-treated with alpha-pinene co-treated with Ozone]] which results in increased oxidation of AKAP13 mRNA (PMID 32699268)
- [Acrolein co-treated with methacrylaldehyde co-treated with alpha-pinene co-treated with Ozone] results in increased expression of AKAP8L mRNA (PMID 32699268)
- [Air Pollutants results in increased abundance of [Acrolein co-treated with methacrylaldehyde co-treated with alpha-pinene co-treated with Ozone]] which results in increased expression of AKAP8L mRNA (PMID 32699268)
- [Acrolein co-treated with methacrylaldehyde co-treated with alpha-pinene co-treated with Ozone] results in decreased expression of AKIP1 mRNA (PMID 32699268)
- [Air Pollutants results in increased abundance of [Acrolein co-treated with methacrylaldehyde co-treated with alpha-pinene co-treated with Ozone]] which results in decreased expression of AKIP1 mRNA (PMID 32699268)
- [Acrolein co-treated with methacrylaldehyde co-treated with alpha-pinene co-treated with Ozone] results in increased expression of AKIRIN1 mRNA (PMID 32699268)
- [Air Pollutants results in increased abundance of [Acrolein co-treated with methacrylaldehyde co-treated with alpha-pinene co-treated with Ozone]] which results in increased expression of AKIRIN1 mRNA (PMID 32699268)
- AKR1A1 protein results in increased reduction of Acrolein (PMID 10510318)
- AKR1B1 protein affects the reduction of Acrolein (PMID 11306073)
- AKR1B1 protein results in increased reduction of Acrolein (PMID 10510318, 21329684, 9890881)
- AKR1B1 protein results in increased reduction of Acrolein metabolite (PMID 21329684)
- AKR1B10 protein affects the metabolism of Acrolein (PMID 17329238)
- AKR1B10 protein results in decreased susceptibility to Acrolein (PMID 17329238, 17597105)
- AKR1B10 protein results in increased reduction of Acrolein (PMID 21329684)
- AKR1B10 protein results in increased reduction of Acrolein metabolite (PMID 21329684)
- [Acrolein co-treated with methacrylaldehyde co-treated with alpha-pinene co-treated with Ozone] results in increased oxidation of AKR1C3 mRNA (PMID 32699268)
- [Air Pollutants results in increased abundance of [Acrolein co-treated with methacrylaldehyde co-treated with alpha-pinene co-treated with Ozone]] which results in increased oxidation of AKR1C3 mRNA (PMID 32699268)
- [Acrolein co-treated with methacrylaldehyde co-treated with alpha-pinene co-treated with Ozone] results in increased oxidation of AKR7A2 mRNA (PMID 32699268)
- [Air Pollutants results in increased abundance of [Acrolein co-treated with methacrylaldehyde co-treated with alpha-pinene co-treated with Ozone]] which results in increased oxidation of AKR7A2 mRNA (PMID 32699268)
- Acrolein results in increased expression of and results in increased phosphorylation of AKT1 protein (PMID 19596284)
- [[MPO protein co-treated with Chlorides co-treated with Threonine co-treated with Hydrogen Peroxide] results in increased chemical synthesis of Acrolein] which results in increased phosphorylation of AKT1 protein (PMID 26262998)
- resorcinol inhibits the reaction [[[MPO protein co-treated with Chlorides co-treated with Threonine co-treated with Hydrogen Peroxide] results in increased chemical synthesis of Acrolein] which results in increased phosphorylation of AKT1 protein] (PMID 26262998)
- Wortmannin inhibits the reaction [[[MPO protein co-treated with Chlorides co-treated with Threonine co-treated with Hydrogen Peroxide] results in increased chemical synthesis of Acrolein] which results in increased phosphorylation of AKT1 protein] (PMID 26262998)
- [Acrolein co-treated with methacrylaldehyde co-treated with alpha-pinene co-treated with Ozone] affects the expression of AKT2 mRNA (PMID 32699268)
- [Acrolein co-treated with methacrylaldehyde co-treated with Ozone] results in decreased expression of AKT2 mRNA (PMID 32845096)
- [Air Pollutants results in increased abundance of [Acrolein co-treated with methacrylaldehyde co-treated with alpha-pinene co-treated with Ozone]] which affects the expression of AKT2 mRNA (PMID 32699268)
